mTOR regulation pathway involved in hypoxia
Analysis of mTOR Inhibition-Involved Pathway in Ovarian Clear Cell Adenocarcinoma. Makiko Harasawa, et al. Acta Histochem Cytochem. 2011 Apr 28;44(2):113-118. PMC3096079, F1

mTOR regulation pathway involved in hypoxia. Everolimus combines with FKBP12, and obstructs the function of mTOR. p-mTOR (phosphorylated-mTOR) is inhibited by everolimus. Inhibition of mTOR increases the binding of 4E-BP1 to elF-4E, consequently leading to inactivation of HIF-1α mRNA translation. HIF-1 composed of α unit and β unit binds to hypoxia response elements (HREs), resulting in the upregulation of hypoxia-related factors such as VEGF (vascular endothelial growth factor), GLUT-1 (glucose transporter-1), and EPO (erythropoietin).

Text mining of the figure suggests these Homo sapiens genes: MTOR, EIF4E, VHL, EPO
Text mining of the figure suggests these Mus musculus genes: Mtor, Hif1a, Eif4e, Vhl, Epo
